Reaction: N-Hydroxy-L-tyrosine + Acceptor <-> CO2 + Reduced acceptor + Hydrogen + 4-Hydroxyphenylacetaldoxime (SABIO-RK)